Methanobacterium thermoautotrophicum biosynthetic metabolism (part 2 of 2)

Organisms with evidence: Methanobacterium thermoautotrophicum Marburg, Methanothermobacter thermautotrophicus, Methanothermobacter thermautotrophicus Delta H, Methanothermobacter thermautotrophicus Winter
Source: MetaCyc
The source copy stores no step order; order and directions below are inferred from shared metabolites.

Reactions in order (part 2 of 2):
25. succinyl-CoA + CO2 + 2 reduced ferredoxin [iron-sulfur] cluster + H+ <=> 2-oxoglutarate + coenzyme A + 2 oxidized ferredoxin [iron-sulfur] cluster (EC 1.2.7.3; 2-OXOGLUTARATE-SYNTHASE-RXN)
   enzyme: 2-oxoglutarate:ferredoxin oxidoreductase [Sulfolobus tokodaii], encoded by ST2300 (P72578); cofactors: a [4Fe-4S] iron-sulfur cluster, thiamine diphosphate, Mg2+
   enzyme: 2-oxoglutarate:acceptor oxidoreductase [Helicobacter pylori], encoded by oorD (O25310) + oorA (O25311) + oorB (O25312) + oorC (O25313)
   enzyme: 2-oxoglutarate synthase [Methanococcus maripaludis], encoded by korD (Q6LWM2) + korG (Q6LXN4) + korB (Q6LXN3) + korA (Q6M1B3)
   enzyme: 2-oxoglutarate:ferredoxin oxidoreductase [Hydrogenobacter thermophilus], encoded by korA (Q9AJM0) + korB (Q9AJL9)
   enzyme: 2-oxoglutarate:ferredoxin oxidoreductase [Mycobacterium tuberculosis], encoded by korB (Rv2454c) + korA (Rv2455c); cofactors: thiamine diphosphate
   enzyme: 2-oxoglutarate:ferredoxin oxidoreductase, gene not recorded (protein α subunit + β subunit); cofactors: a [4Fe-4S] iron-sulfur cluster, thiamine diphosphate; inhibited by coenzyme A (competitive)
26. (R)-5-phosphomevalonate + ATP <=> (R)-mevalonate diphosphate + ADP (EC 2.7.4.2; PHOSPHOMEVALONATE-KINASE-RXN)
   enzyme: phosphomevalonate kinase, gene not recorded
   enzyme: phosphomevalonate kinase [Homo sapiens], encoded by PMVK (Q15126); located in peroxisomal lumen
   enzyme: phosphomevalonate kinase [Saccharomyces cerevisiae], encoded by ERG8 (YMR220W); located in cytoplasm
27. (R)-mevalonate diphosphate + ATP => isopentenyl diphosphate + CO2 + ADP + phosphate (EC 4.1.1.33; DIPHOSPHOMEVALONTE-DECARBOXYLASE-RXN)
   enzyme: mevalonate diphosphate decarboxylase [Arabidopsis thaliana], encoded by MVD1 (At2g38700)
   enzyme: mevalonate diphosphate decarboxylase [Saccharomyces cerevisiae], encoded by MVD1 (YNR043W)
   enzyme: diphosphomevalonate decarboxylase [Homo sapiens], encoded by MVD (P53602); inhibited by diphosphoglycolyl proline (competitive)
28. prenyl diphosphate <=> isopentenyl diphosphate (EC 5.3.3.2; IPPISOM-RXN)
   enzyme: IPP isomerase [Saccharomyces cerevisiae], encoded by IDI1 (YPL117C); located in cytoplasm
   enzyme: isopentenyl diphosphate isomerase [Arabidopsis thaliana], encoded by IPP2 (At3g02780), IPP1 (At5g16440)
   enzyme: isopentenyl-diphosphate delta-isomerase [Homo sapiens], encoded by IDI1 (Q13907); activated by Mg2+ (allosteric); located in peroxisome
   enzyme: isopentenyl-diphosphate Δ-isomerase [Escherichia coli], encoded by idi (b2889); cofactors: Zn2+, Mg2+; inhibited by bromohydrin of isopentenyl pyrophosphate, iodoacetamide; located in cytosol
   enzyme: isopentenyl-diphosphate delta-isomerase [Homo sapiens], encoded by IDI2 (Q9BXS1); located in peroxisome
   enzyme: isopentenyl-diphosphate δ-isomerase [Sulfolobus shibatae], encoded by fni (J5U23_00185); cofactors: Mg2+, FMN
   enzyme: isopentenyl pyrophosphate isomerase, gene not recorded
   enzyme: IPP isomerase [Halobacterium sp. NRC-1], encoded by idiA (A0A4D6GUU4)
   enzyme: IPP isomerase [Methanocaldococcus jannaschii], encoded by fni (MJ0862)
29. prenyl diphosphate + isopentenyl diphosphate => geranyl diphosphate + diphosphate (EC 2.5.1.1; GPPSYN-RXN)
   enzyme: dimethylallyltransferase [Saccharomyces cerevisiae], encoded by FPP1 (YJL167W); located in cytoplasm
   enzyme: dimethylallyltransferase [Homo sapiens], encoded by FDPS (P14324); cofactors: Mg2+
   enzyme: geranyl pyrophosphate synthase [Hevea brasiliensis], encoded by hbgg (Q94ID7)
   enzyme: geranyl diphosphate synthase [Penicillium aethiopicum], encoded by VrtD (D7PHZ5)
   enzyme: geranylpyrophosphate synthase [Arabidopsis thaliana], encoded by GPPS (At2g34630); located in chloroplast
   enzyme: dimethylallyltranstransferase [Methanothermobacter marburgensis], encoded by idsA (MTBMA_c05390); activated by Mn2+ (allosteric), Mg2+ (allosteric)
   enzyme: geranyl pyrophosphate synthase [Mentha x piperita], encoded by GPPS-lsu (Q9SBR3) + GPPS-ssu (Q9SBR4); inhibited by zoledronate (competitive), pamidronate, minodronate (competitive), alendronate, herbicide 14A, risedronate
   enzyme: geranyl diphosphate synthase, gene not recorded (protein GPPS.SSU + GPPS.LSU)
   enzyme: geranyl diphosphate synthase, gene not recorded (protein stellata-2,6,19-triene synthase); cofactors: Mg2+
   enzyme: geranyl pyrophosphate synthase [Capsicum annuum], encoded by GGPPS (P80042)
   enzyme: dimethylallyltransferase [Homo sapiens], encoded by GGPS1 (O95749)
   enzyme: dimethylallyltranstransferase [Artemisia annua], encoded by FPS1 (CTI12_AA043570)
   enzyme: dimethylallyltranstransferase [Arabidopsis thaliana], encoded by FPS1 (At5g47770)
   enzyme: geranyl diphosphate synthase [Escherichia coli], encoded by ispA (b0421); cofactors: Mg2+; inhibited by iodoacetamide; located in cytosol
   enzyme: geranyl diphosphate synthase [Ips pini], encoded by GPPS (Q58GE8)
   enzyme: geranyl diphosphate synthase [Clarkia breweri], encoded by GPPS.LSU, GPPS.SSU
   enzyme: geranyl diphosphate synthase [Aspergillus stellatus], encoded by Stl-SS
   follows step 27
30. geranyl diphosphate + isopentenyl diphosphate => (2E,6E)-farnesyl diphosphate + diphosphate (EC 2.5.1.10; FPPSYN-RXN)
   enzyme: farnesyl diphosphate synthase, gene not recorded (protein stellata-2,6,19-triene synthase); cofactors: Mg2+
   enzyme: ω,E,E-farnesyl diphosphate synthase [Homo sapiens], encoded by GGPS1 (O95749)
   enzyme: ω,E,E-farnesyl diphosphate synthase [Ginkgo biloba], encoded by FPS (Q5YJK5); located in cytosol
   enzyme: ω,E,E-farnesyl diphosphate synthase [Mycobacterium tuberculosis], encoded by Rv3398c; cofactors: Mg2+
   enzyme: ω,E,E-farnesyl diphosphate synthase [Capsicum annuum], encoded by GGPPS (P80042)
   enzyme: ω,E,E-farnesyl diphosphate synthase [Arabidopsis thaliana], encoded by FPS1 (At5g47770), FPS2 (At4g17190)
   enzyme: ω,E,E-farnesyl diphosphate synthase [Methanothermobacter marburgensis], encoded by idsA (MTBMA_c05390); activated by Mg2+ (allosteric), Mn2+ (allosteric)
   enzyme: farnesyl diphosphate synthase [Escherichia coli], encoded by ispA (b0421); cofactors: Mg2+; inhibited by iodoacetamide; located in cytosol
   enzyme: ω,E,E-farnesyl diphosphate synthase [Homo sapiens], encoded by FDPS (P14324); cofactors: Mg2+
   enzyme: farnesyl pyrophosphate synthase [Hevea brasiliensis], encoded by hbgg (Q94ID7)
   enzyme: farnesyl diphosphate synthase, gene not recorded (protein phomopsene synthase)
   enzyme: ω,E,E-farnesyl diphosphate synthase [Saccharomyces cerevisiae], encoded by FPP1 (YJL167W); located in cytoplasm
   enzyme: farnesyl diphosphate synthase [Solanum lycopersicum], encoded by LeFPS1 (O65004); cofactors: Mg2+
   enzyme: farnesyl diphosphate synthase [Diaporthe amygdali], encoded by PS
   enzyme: farnesyl diphosphate synthase [Aspergillus stellatus], encoded by Stl-SS
   follows step 27, 28
31. (2E,6E)-farnesyl diphosphate + isopentenyl diphosphate => geranylgeranyl diphosphate + diphosphate (EC 2.5.1.29; FARNESYLTRANSTRANSFERASE-RXN)
   enzyme: ω,E,E,E-geranyl-geranyl diphosphate synthase [Methanothermobacter marburgensis], encoded by idsA (MTBMA_c05390); activated by Mn2+ (allosteric), Mg2+ (allosteric)
   enzyme: farnesyltranstransferase [Homo sapiens], encoded by GGPS1 (O95749)
   enzyme: geranylgeranyl pyrophosphate synthase [Arabidopsis thaliana], encoded by GGPS3 (At3g14550), GGPS1 (At4g36810); located in chloroplast, etioplast
   enzyme: geranylgeranyl diohosphate synthase, gene not recorded (protein phomopsene synthase)
   enzyme: geranylgeranyl pyrophosphate synthase [Arabidopsis thaliana], encoded by GGPS2 (At2g23800), GGPS4 (At2g18640); located in endoplasmic reticulum
   enzyme: geranylgeranyl pyrophosphate synthase [Croton sublyratus], encoded by GGPP (Q9SSU0)
   enzyme: geranylgeranyl diphosphate synthase [Pantoea agglomerans], encoded by crtE (P22873)
   enzyme: farnesyltranstransferase [Rhodobacter capsulatus], encoded by crtE (RCAP_rcc00684)
   enzyme: geranylgeranyl pyrophosphate synthase [Capsicum annuum], encoded by GGPPS (P80042)
   enzyme: geranylgeranyl pyrophosphate synthase [Hevea brasiliensis], encoded by hbgg (Q94ID7)
   enzyme: farnesyltranstransferase [Saccharomyces cerevisiae], encoded by BTS1 (YPL069C)
   enzyme: fusicoccadiene synthase [Diaporthe amygdali], encoded by PaDC4:GGS (A2PZA5)
   enzyme: geranylgeranyl diphosphate synthase [Alternaria brassicicola ATCC 96836], encoded by FS (C9K2Q3)
   enzyme: geranylgeranyl pyrophosphate synthase [Arabidopsis thaliana], encoded by GGPS6 (At1g49530); located in mitochondrion
   enzyme: geranylgeranyl diphosphate synthase [Penicillium paxilli ATCC 26601], encoded by paxG (Q9C446); located in peroxisome
   enzyme: geranylgeranyl diphosphate synthase [Aspergillus clavatus], encoded by OC (ACLA_076850); cofactors: Mg2+
   enzyme: geranylgeranyl diphosphate synthase, gene not recorded (protein stellata-2,6,19-triene synthase); cofactors: Mg2+
   enzyme: geranylgeranyl pyrophosphate synthase [Diaporthe amygdali], encoded by PS
   enzyme: geranylgeranyl pyrophosphate synthase [Aspergillus stellatus], encoded by Stl-SS
   follows step 27, 28
32. D-glyceraldehyde 3-phosphate <=> glycerone phosphate (EC 5.3.1.1; TRIOSEPISOMERIZATION-RXN)
   enzyme: triosephosphate isomerase [Lactococcus lactis], encoded by tpiA (LL1134)
   enzyme: D-glyceraldehyde-3-phosphate aldose-ketose-isomerase [Methanocaldococcus jannaschii], encoded by tpiA (MJ1528)
   enzyme: triosephosphate isomerase [Lactobacillus delbrueckii], encoded by tpiA (O32757)
   enzyme: triose phosphate isomerase, gene not recorded (protein cytosolic triose phosphate isomerase); inhibited by β-D-fructose 1,6-bisphosphate, 2-phosphoglycolate, succinate, ATP, citrate, 2-phospho-D-glycerate (competitive), 2,3-diphospho-D-glycerate (competitive), β-D-glucose 6-phosphate, β-D-fructofuranose 6-phosphate, 3-phospho-D-glycerate (competitive), α-D-glucopyranose 1-phosphate, phosphoenolpyruvate (competitive), chloroacetol-phosphate (irreversible)
   enzyme: triosephosphate isomerase [Methanothermobacter thermautotrophicus], encoded by tpiA (MTH_1041)
   enzyme: triosephosphate isomerase [Thermotoga maritima], encoded by pgk (TM_0689); located in cytosol
   enzyme: triosephosphate isomerase [Synechocystis sp. PCC 6803], encoded by tpiA (Q95554)
   enzyme: triosephosphate isomerase [Homo sapiens], encoded by TPI1 (P60174)
   enzyme: triose phosphate isomerase [Pyrococcus woesei], encoded by tpiA (P62003)
   enzyme: triosephosphate isomerase [Mycoplasma pneumoniae], encoded by tpiA (MPN_629)
   enzyme: triosephosphate isomerase, gene not recorded (protein cytosolic triosephosphate isomerase); inhibited by iodoacetate, arsenate (competitive), 2-phosphoglycolate (competitive), copper sulfate, p-hydroxymercuribenzoate
   enzyme: triose-phosphate isomerase [Arabidopsis thaliana], encoded by CTIMC (At3g55440); inhibited by glutathione disulfide
   enzyme: triosephosphate isomerase, gene not recorded (protein plastidic triosephosphate isomerase); inhibited by p-hydroxymercuribenzoate, copper sulfate, iodoacetate, arsenate (competitive), 2-phospho-D-glycerate (competitive)
   enzyme: triose-phosphate isomerase [Escherichia coli], encoded by tpiA (b3919); inhibited by 2-phosphoglycolate (competitive); located in cytosol
   follows step 15
33. glycerone phosphate + NAD(P)H + H+ => sn-glycerol 1-phosphate + NAD(P)+ (EC 1.1.1.261; 1.1.1.261-RXN)
   enzyme: glycerol-1-phosphate dehydrogenase [Methanothermobacter thermautotrophicus], encoded by egsA (MTH_610); activated by Zn2+ (allosteric), K+ (allosteric)
   follows step 15
34. sn-glycerol 1-phosphate + geranylgeranyl diphosphate => 3-(O-geranylgeranyl)-sn-glycerol 1-phosphate + diphosphate (EC 2.5.1.41; 2.5.1.41-RXN)
   enzyme: phosphoglycerol geranylgeranyltransferase [Methanothermobacter thermautotrophicus], encoded by MTH_552; activated by Mn2+ (allosteric), Zn2+ (allosteric), Mg2+ (allosteric)
   follows step 31
35. 3-(O-geranylgeranyl)-sn-glycerol 1-phosphate + geranylgeranyl diphosphate => 2,3-bis-O-(geranylgeranyl)-sn-glycerol 1-phosphate + diphosphate (EC 2.5.1.42; 2.5.1.42-RXN)
   enzyme: geranylgeranylglycerol-phosphate geranylgeranyltransferase [Methanothermobacter thermautotrophicus], encoded by MTH_1098; activated by Mg2+ (allosteric); located in plasma membrane
   follows step 31
36. 2,3-bis-O-(geranylgeranyl)-sn-glycerol 1-phosphate + 16 reduced ferredoxin [iron-sulfur] cluster + 16 H+ => 2,3-bis-O-phytanyl-sn-glycerol 1-phosphate + 16 oxidized ferredoxin [iron-sulfur] cluster (EC 1.3.7.11; RXN-14399)
   enzyme: 2,3-di-O-geranylgeranyl-sn-glycerol 1-phosphate reductase [Archaeoglobus fulgidus], encoded by AF_0464; cofactors: FAD
   enzyme: 2,3-bis-O-(geranylgeranyl)-sn-glycerol 1-phosphate reductase [Methanosarcina acetivorans], encoded by MA_1484
37. 2,3-bis-O-(geranylgeranyl)-sn-glycerol 1-phosphate + 8 NAD(P)H + 8 H+ => 2,3-bis-O-phytanyl-sn-glycerol 1-phosphate + 8 NAD(P)+ (EC 1.3.1.101; RXN-14398)
   enzyme: 2,3-di-O-geranylgeranyl-sn-glycerol 1-phosphate reductase [NAD(P)H] [Thermoplasma acidophilum], encoded by Ta0516; cofactors: FAD; located in plasma membrane
   follows step 35
38. 2,3-bis-O-phytanyl-sn-glycerol 1-phosphate + CTP + H+ => saturated CDP-archaeol + diphosphate (EC 2.7.7.67; RXN-14400)
   no enzyme is linked to this step in the database
   follows step 36
39. saturated CDP-archaeol + L-serine => saturated archaetidylserine + CMP + H+ (EC 2.7.8.38; RXN-14405)
   enzyme: saturated archaetidylserine synthase [Methanothermobacter thermautotrophicus], encoded by MTH1027 (MTH_1027); activated by Mn2+ (allosteric)
40. saturated archaetidylserine + H+ => saturated archaetidylethanolamine + CO2 (RXN-14406)
   enzyme: saturated archaetidylserine decarboxylase [Methanothermobacter thermautotrophicus], encoded by MTH1026 (MTH_1026)
41. 2,3-bis-O-(geranylgeranyl)-sn-glycerol 1-phosphate + CTP + H+ => unsaturated CDP-archaeol + diphosphate (EC 2.7.7.67; RXN-9995)
   enzyme: unsaturated CDP-archaeol synthase [Methanothermobacter thermautotrophicus], encoded by carS (MTH_832); activated by Mg2+ (allosteric), K+ (allosteric); located in plasma membrane
   enzyme: CDP-archaeol synthase [Archaeoglobus fulgidus], encoded by carS (AF_1740); cofactors: Mg2+
   follows step 35
42. unsaturated CDP-archaeol + L-serine => unsaturated archaetidylserine + CMP + H+ (EC 2.7.8.38; RXN-9996)
   enzyme: unsaturated archaetidylserine synthase [Methanothermobacter thermautotrophicus], encoded by MTH1027 (MTH_1027); activated by Mn2+ (allosteric)
43. H+ + unsaturated archaetidylserine => unsaturated archaetidylethanolamine + CO2 (RXN-10935)
   enzyme: unsaturated archaetidylserine decarboxylase [Methanothermobacter thermautotrophicus], encoded by MTH1026 (MTH_1026)
44. oxaloacetate + L-glutamate <=> L-aspartate + 2-oxoglutarate (EC 2.6.1.1; ASPAMINOTRANS-RXN)
   enzyme: aspartate aminotransferase [Pseudoalteromonas haloplanktis], encoded by aspC (Q3IED5)
   enzyme: aspartate transaminase [Rattus norvegicus], encoded by Got1 (P13221)
   enzyme: aspartate aminotransferase [Sus scrofa], encoded by GOT1 (P00503); cofactors: pyridoxal 5'-phosphate; inhibited by glutarate, maleate, succinate, adipate; located in cytosol
   enzyme: aspartate transaminase [Panicum miliaceum], encoded by AAT3 (Q43305); located in mitochondrion
   enzyme: aspartate aminotransferase [Methanocaldococcus jannaschii], encoded by serC (MJ0959)
   enzyme: aspartate aminotransferase [Saccharomyces cerevisiae], encoded by AAT2 (YLR027C); cofactors: pyridoxal 5'-phosphate
   enzyme: aspartate aminotransferase [Homo sapiens], encoded by GOT1 (P17174); located in cytosol
   enzyme: aspartate aminotransferase [Sulfolobus solfataricus], encoded by aspB-2 (SSO0897); cofactors: pyridoxal 5'-phosphate; inhibited by sodium tetrahydridoborate
   enzyme: aspartate transaminase [Escherichia coli], encoded by aspC (b0928); cofactors: pyridoxal 5'-phosphate; inhibited by (S)-4-amino-4,5-dihydro-2-thiophenecarboxylate, maleate (competitive), 2-methylaspartate (allosteric); located in cytosol
   enzyme: aspartate aminotransferase, gene not recorded
   follows step 20, 19
45. acetyl-CoA + a [Co(I) corrinoid Fe-S protein] + H+ <=> carbon monoxide + a [methyl-Co(III) corrinoid Fe-S protein] + coenzyme A (EC 2.3.1.169; ACETYLSYNCLTH-RXN)
   enzyme: acetyl-CoA decarbonylase [Methanosarcina thermophila], encoded by cdhC1 (P72021)
   enzyme: CO-methylating acetyl-CoA synthase [Moorella thermoacetica], encoded by acsB (P27988); cofactors: A-cluster
   follows step 9, 8, 5
46. carbon monoxide + H2O + 2 oxidized ferredoxin [iron-sulfur] cluster <=> CO2 + 2 reduced ferredoxin [iron-sulfur] cluster + 2 H+ (EC 1.2.7.4; 1.2.7.4-RXN)
   enzyme: carbon-monoxide dehydrogenase [Methanosarcina thermophila], encoded by cdhA1 (Q08368) + cdhB1 (P72020); cofactors: a [4Fe-4S] iron-sulfur cluster, Ni2+, Zn2+; inhibited by hydrogen cyanide
   enzyme: carbon-monoxide dehydrogenase [Rhodospirillum rubrum], encoded by cooS (P31896) + cooF (P31894); cofactors: C-cluster, a [4Fe-4S] iron-sulfur cluster; inhibited by oxygen
   enzyme: carbon monoxide dehydrogenase (ferredoxin) [Moorella thermoacetica], encoded by acsA (P27989); cofactors: a [4Fe-4S] iron-sulfur cluster, C-cluster
47. a tetrahydrofolate + ATP + formate => an N10-formyltetrahydrofolate + ADP + phosphate (EC 6.3.4.3; FORMATETHFLIG-RXN)
   enzyme: formate--tetrahydrofolate ligase [Clostridium cylindrosporum], encoded by fhs (Q07064); activated by K+ (allosteric), ammonium (allosteric); inhibited by phosphate
   enzyme: formyltetrahydrofolate synthetase [Moorella thermoacetica], encoded by ftfL (P21164)
   enzyme: formyltetrahydrofolate synthetase [Homo sapiens], encoded by MTHFD1 (P11586)
   enzyme: formate-tetrahydrofolate ligase [Methylobacterium extorquens], encoded by ftfL (MexAM1_META1p0329)
   enzyme: formyltetrahydrofolate synthetase [Arabidopsis thaliana], encoded by THFS
   enzyme: formyltetrahydrofolate synthetase [Spinacia oleracea], encoded by SFS1
   follows step 53
48. an N10-formyltetrahydrofolate + H+ <=> a 5,10-methenyltetrahydrofolate + H2O (EC 3.5.4.9; METHENYLTHFCYCLOHYDRO-RXN)
   enzyme: methenyltetrahydrofolate cyclohydrolase [Escherichia coli], encoded by folD (b0529); inhibited by 10-formyl-tetrahydrofolate mono-L-glutamate (competitive); located in cytosol
   enzyme: methenyltetrahydrofolate cyclohydrolase [Moorella thermoacetica], encoded by folD (Moth_1516)
   enzyme: methenyltetrahydrofolate cyclohydrolase [Homo sapiens], encoded by MTHFD2 (P13995); located in mitochondrion
   enzyme: methenyl tetrahydrofolate cyclohydrolase [Methylobacterium extorquens], encoded by fchA (MexAM1_META1p1729)
   enzyme: 5,10-methenyl-tetrahydropteroyl-[γ-Glu] 5-hydrolase (decyclizing), gene not recorded (protein CYC subunits); inhibited by 7,8-dihydrofolate monoglutamate (competitive)
   enzyme: methenyl tetrahydrofolate cyclohydrolase, gene not recorded (protein FolD)
   enzyme: methenyltetrahydrofolate cyclohydrolase [Bacillus methanolicus], encoded by folD (I3EAB7)
   enzyme: methenyltetrahydrofolate cyclohydrolase [Homo sapiens], encoded by MTHFD1 (P11586)
   enzyme: methenyltetrahydrofolate cyclohydrolase [Mycoplasma pneumoniae], encoded by folD (MPN_017)
   enzyme: 5,10-methenyltetrahydrofolate 5-hydrolase (decyclizing), gene not recorded (protein CYC subunits)
   enzyme: methenyltetrahydrofolate cyclohydrolase, encoded by folD
   enzyme: methenyltetrahydrofolate cyclohydrolase [Pisum sativum], encoded by AF030516; located in cytosol
49. a 5,10-methenyltetrahydrofolate + NADPH <=> a 5,10-methylenetetrahydrofolate + NADP+ (EC 1.5.1.5; METHYLENETHFDEHYDROG-NADP-RXN)
   enzyme: NADP-dependent methylenetetrahydrofolate dehydrogenase, gene not recorded (protein FolD)
   enzyme: methylenetetrahydrofolate dehydrogenase [Homo sapiens], encoded by MTHFD1 (P11586)
   enzyme: NADP+-dependent methylenetetrahydrofolate dehydrogenase [Moorella thermoacetica], encoded by folD (Moth_1516); inhibited by NAD+ (competitive)
   enzyme: methylenetetrahydrofolate dehydrogenase [Bacillus methanolicus], encoded by folD (I3EAB7)
   enzyme: methylenetetrahydrofolate dehydrogenase [Escherichia coli], encoded by folD (b0529); inhibited by 10-formyl-tetrahydrofolate mono-L-glutamate, ATP (competitive), tris, GTP, IMP, 2-mercaptoethanol; located in cytosol
   enzyme: methylenetetrahydrofolate dehydrogenase, gene not recorded (protein methylenetetrahydrofolate dehydrogenase subunit); inhibited by ATP
   enzyme: methylenetetrahydrofolate dehydrogenase [Mycoplasma pneumoniae], encoded by folD (MPN_017)
   enzyme: NADP-dependent methylene tetrahydrofolate dehydrogenase [Methylobacterium extorquens], encoded by mtdA (MexAM1_META1p1728)
   enzyme: 5,10-methylenetetrahydrofolate:NADP+ oxidoreductase, gene not recorded (protein CYC subunits)
   enzyme: methylenetetrahydrofolate dehydrogenase, encoded by folD
   enzyme: methylenetetrahydrofolate dehydrogenase [Pisum sativum], encoded by AF030516; located in cytosol
50. a 5,10-methylenetetrahydrofolate + 2 reduced ferredoxin [iron-sulfur] cluster + 2 H+ => a 5-methyltetrahydrofolate + 2 oxidized ferredoxin [iron-sulfur] cluster (EC 1.5.7.1; RXN-5061)
   enzyme: methylenetetrahydrofolate reductase, gene not recorded (protein methylenetetrahydrofolate reductase (ferredoxin) α subunit + methylenetetrahydrofolate reductase (ferredoxin) β subunit); cofactors: an iron-sulfur cluster, Zn2+, FAD
51. a 5,10-methylenetetrahydrofolate + NADH + H+ => a 5-methyltetrahydrofolate + NAD+ (EC 1.5.1.54; RXN-22438)
   enzyme: methylene tetrahydrofolate reductase [Moorella thermoacetica], encoded by metF (Q2RJ84) + metV (Q2RJ83) + mvhD (Q2RJ82) + hdrA (Q2RJ81) + hdrB (Q2RJ80) + hdrC (Q2RJ79); cofactors: a [2Fe-2S] iron-sulfur cluster, a [4Fe-4S] iron-sulfur cluster, FAD, FMN
   enzyme: 5,10-methylenetetrahydrofolate reductase, gene not recorded (protein 5.,10-methenyltetrahydrofolate reductase subunit); cofactors: FAD
   follows step 49
52. a 5,10-methylenetetrahydrofolate + 2 oxidized ferredoxin [iron-sulfur] cluster + 2 NADH <=> a 5-methyltetrahydrofolate + 2 NAD+ + 2 reduced ferredoxin [iron-sulfur] cluster (EC 1.5.1.M4; RXN-21797)
   enzyme: methylene tetrahydrofolate reductase (bifurcating), gene not recorded
   follows step 49
53. a [Co(I) corrinoid Fe-S protein] + a 5-methyltetrahydrofolate + H+ => a [methyl-Co(III) corrinoid Fe-S protein] + a tetrahydrofolate (EC 2.1.1.258; METHCOCLTH-RXN)
   enzyme: methyltetrahydrofolate:corrinoid/iron-sulfur protein methyltransferase [Moorella thermoacetica], encoded by acsE (Q46389); cofactors: thiamine diphosphate
   follows step 50, 51
54. formate + NADP+ <=> CO2 + NADPH (EC 1.17.1.10; FORMATE-DEHYDROGENASE-NADP+-RXN)
   enzyme: NADP-dependent formate dehydrogenase [Moorella thermoacetica], encoded by fdhA (P77908) + fdhB (P77907); cofactors: bis(guanylyl tungstenpterin) cofactor, selenide; activated by an iron-sulfur cluster (allosteric)
55. 2 oxidized ferredoxin [iron-sulfur] cluster + a formylmethanofuran + H2O <=> 2 reduced ferredoxin [iron-sulfur] cluster + a methanofuran + CO2 + H+ (EC 1.2.7.12; FORMYLMETHANOFURAN-DEHYDROGENASE-RXN)
   enzyme: formylmethanofuran dehydrogenase, gene not recorded (protein FwdA protein + FwdB protein + FwdC protein + FwdD protein); cofactors: bis(guanylyl tungstenpterin) cofactor
   enzyme: formylmethanofuran dehydrogenase [Methanothermobacter thermautotrophicus], encoded by fmdC (MTH_918); cofactors: bis(guanylyl molybdopterin) cofactor; inhibited by hydrogen cyanide
   enzyme: formylmethanofuran dehydrogenase, gene not recorded (protein FmdA + FmdB + FmdC + FmdD + FmdE + FmdF); cofactors: bis(guanylyl molybdopterin) cofactor, a [4Fe-4S] iron-sulfur cluster; inhibited by hydrogen cyanide
   enzyme: formylmethanofuran dehydrogenase [Methanosarcina barkeri], encoded by fmdF, fmdE, fmdD, fmdC, fmdB, fmdA
   enzyme: formylmethanofuran dehydrogenase [Methanothermobacter thermautotrophicus], encoded by fmdB, fwdD, fwdC, fwdB, fwdA
56. hydrogencarbonate + H+ <=> CO2 + H2O (EC 4.2.1.1; RXN0-5224)
   enzyme: β-carbonic anhydrase [Flaveria bidentis], encoded by CA3 (Q84Y09); cofactors: Zn2+
   enzyme: carbonic anhydrase [Methanothermobacter thermautotrophicus], encoded by cab (Q50565); cofactors: Zn2+
   enzyme: carbonic anhydrase [Escherichia coli], encoded by can (b0126); cofactors: Zn2+; located in cytosol
   enzyme: carbonate dehydratase [Arabidopsis thaliana], encoded by CA1 (At3g01500); located in chloroplast
   enzyme: carbonic anhydrase [Homo sapiens], encoded by CA1 (P00915); located in extracellular space, cytoplasm
   enzyme: carbonic anhydrase [Escherichia coli], encoded by cynT (b0339); cofactors: Zn2+; inhibited by acetazolamide, cyanate; located in cytosol
   enzyme: carbonate dehydratase [Zea mays], encoded by CA2
   enzyme: carbonate dehydratase [Parasynechococcus marenigrum WH 8102], encoded by ndhA (SYNW2274), ndhB (SYNW1873), ndhC (SYNW0207), ndhE (Q7U405), ndhH (SYNW2299), ndhI (SYNW2273), ndhJ (SYNW0209), ndhK (SYNW0208), ndhL (SYNW1521), ndhM (SYNW2258), ndhN (SYNW2066); located in thylakoid membrane
   enzyme: carbonate dehydratase [Parasynechococcus marenigrum WH 8102], encoded by ndhG (Q7U404); located in inner membrane (sensu Gram-negative Bacteria)
   enzyme: carbonate dehydratase [Parasynechococcus marenigrum WH 8102], encoded by ndhO (SYNW2219); located in thylakoid membrane, inner membrane (sensu Gram-negative Bacteria)
   enzyme: carbonate dehydratase [Parasynechococcus marenigrum WH 8102], encoded by ndhD4 (Q7U5J4), ndhF4 (Q7U5J3); located in membrane
   enzyme: carbonate dehydratase [Parasynechococcus marenigrum WH 8102], encoded by cupB (Q7U5J5)

Genes (254): ftr, mch, hmd, mer, mvk, ERG12, MVK, HMGCR, HMG1, hmgA, mvaE, HMG2, mvaA, HMGCS1, HMGCS2, mvaS, Hcs1, hmgS, BAP1, hmgB, PS417_10515, ACAT1, thlA1, phbA, bktB, Msed_0656, atoB, phaA, ACAT2, thl, Mpe_A3367, ERG10, AACT2, AACT1, ST2300, porA, porB, porC, porD, pfoA, porG, porE, PFR1, AOAT1, alaA, GPT, TAA1, aat, AlaAT-2, alaC, GPT2, AOAT2, alaB, ppsA, PGI1, pgi, GPIS, ST0242, fruI, GPI, GL50803_9115, pgiA, pfkA, MJ1585, ALDOC, FBA2, ALDOA, fbaA, aroA', FBA1, fbaB, fba, ALDOB, gor, gpmM, pgmI, apgM1, PGAM-i, apgM2, pgam1, pgm, ENO2, eno, ENO1, ENO3, LOC2, PPC3, ppcA, ppc, pep1, pyc, pycA, pycB, PC, picB, picA, AT5G09660, mdh, At3G47520, cMDH, MDH1, cmdh, AT1G53240, cyMDH, AT2G22780, MDH2, fumC, fumB, fumD, FUM2, AY296131, FH, fumE, fumA, frdA, frdB, frdC, frdD, Tb927.3.2230, Tb10.6k15.3250, SUCLA2, SUCLG1, α-SCS2, β-SCS, sucD, sucC, oorD, oorA, oorB, oorC, korD, korG, korB, korA, PMVK, ERG8, MVD1, MVD, IDI1, IPP2, idi, IDI2, fni, IPP1, idiA, FPP1, FDPS, hbgg, VrtD, GPPS, idsA, GPPS-lsu, GPPS-ssu, GGPPS, GGPS1, FPS1, ispA, GPPS.LSU, GPPS.SSU, Stl-SS, FPS, Rv3398c, FPS2, LeFPS1, PS, GGPS3, GGPS2, GGPP, crtE, BTS1, PaDC4:GGS, FS, GGPS6, paxG, OC, GGPS4, tpiA, pgk, TPI1, CTIMC, egsA, MTH_552, MTH_1098, AF_0464, MA_1484, Ta0516, MTH1027, MTH1026, carS, aspC, Got1, GOT1, AAT3, serC, AAT2, aspB-2, cdhC1, acsB, cdhA1, cdhB1, cooS, cooF, acsA, fhs, ftfL, MTHFD1, THFS, SFS1, folD, MTHFD2, fchA, AF030516, mtdA, metF, metV, mvhD, hdrA, hdrB, hdrC, acsE, fdhA, fdhB, fmdC, fmdF, fmdE, fmdD, fmdB, fmdA, fwdD, fwdC, fwdB, fwdA, CA3, cab, can, CA1, cynT, CA2, ndhA, ndhB, ndhC, ndhE, ndhG, ndhH, ndhI, ndhJ, ndhK, ndhL, ndhM, ndhN, ndhO, ndhD4, ndhF4, cupB
